An enzyme

[Reaction]
2 CoA + NADP+ = CoA-disulfide + NADPH + H+

[Reactions in KEGG]
2 CoA + NADP+ <=> CoA-disulfide + NADPH + H+ (R07175)

[Substrates]
CoA; NADP+

[Products]
CoA-disulfide; NADPH; H+

Name of this enzyme: CoA-disulfide reductase
EC 1.8.1.14
Class: Oxidoreductases > Acting on a sulfur group of donors > With NAD+ or NADP+ as acceptor
Systematic name: CoA:NADP+ oxidoreductase
Also called: CoA-disulfide reductase (NADH2); NADH2:CoA-disulfide oxidoreductase; CoA:NAD+ oxidoreductase (misleading); CoADR; coenzyme A disulfide reductase

[Comment]
A flavoprotein. Not identical with EC 1.8.1.6 (cystine reductase), EC 1.8.1.7 (glutathione-disulfide reductase) or EC 1.8.1.13 (bis-gamma-glutamylcystine reductase). The enzyme from the bacterium Staphylococcus aureus has a strong preference for NADPH [3], while the bacterium Bacillus megaterium contains both NADH and NADPH-dependent enzymes [1].

[Orthologs]
CoA-disulfide reductase (cdr, K08255)

[History]
EC 1.8.1.14 created 1992 as EC 1.6.4.10, transferred 2002 to EC 1.8.1.14, modified 2005, modified 2013

[References]
Setlow B and Setlow P. Levels of acetyl coenzyme A, reduced and oxidized coenzyme A, and coenzyme A in disulfide linkage to protein in dormant and germinated spores and growing and sporulating cells of Bacillus megaterium. J Bacteriol 132:444-52 (1977) PMID:410791
delCardayre SB et al. Coenzyme A disulfide reductase, the primary low molecular weight disulfide reductase from Staphylococcus aureus. Purification and characterization of the native enzyme. J Biol Chem 273:5744-51 (1998) PMID:9488707
Luba J et al. Coenzyme A-disulfide reductase from Staphylococcus aureus: evidence for asymmetric behavior on interaction with pyridine nucleotides. Biochemistry 38:2725-37 (1999) PMID:10052943
